# Ctnnb1 (catenin beta 1)

Organism: Rattus norvegicus
Source: PhosphoSitePlus regulatory sites

Modified sites with a known effect (9):
- S33 phosphorylation: QQQSYLDsGIHSGAT | function: protein degradation; intracellular localization; phosphorylation | process: cytoskeletal reorganization | PMID 14985333; 17260019; 38036169
- S37 phosphorylation: YLDSGIHsGATTTAP | function: protein degradation | PMID 14985333; 38036169
- T41 phosphorylation: GIHSGATtTAPSLSG | function: protein degradation | PMID 14985333
- S45 phosphorylation: GATTTAPsLSGKGNP | function: protein degradation | PMID 14985333
- K49 acetylation: TAPSLSGkGNPEEED | function: protein degradation; activity, inhibited | process: transcription, induced | note: Sirt3 mainly mediated ?-catenin K49 deacetylation and induced ubiquitin-dependent degradation, supressing pro?brotic downstream target gene expression | PMID 36470978
- Y142 phosphorylation: AVVNLINyQDDAELA | function: intracellular localization | note: regulates dissociation of adherent junctions | PMID 33660049
- S552 phosphorylation: QDTQRRTsMGGTQQQ | function: protein stabilization; molecular association, regulation; intracellular localization | process: cell cycle regulation; autophagy, induced; cell growth, induced; cytoskeletal reorganization | protein binding: CDH15 (induced) | PMID 33011305; 33518533
- Y654 phosphorylation: RNEGVATyAAAVLFR | function: intracellular localization | note: regulates dissociation of adherent junctions | PMID 12123611; 33660049
- S675 phosphorylation: QDYKKRLsVELTSSL | function: protein stabilization; intracellular localization | process: cell cycle regulation; autophagy, induced; cell motility, induced; cell growth, induced; transcription, induced; signaling pathway regulation | PMID 33518533; 35012644; 38036169

Protein type: Actin-binding; Cell adhesion; Motility/polarity/chemotaxis; Nuclear receptor co-regulator; Oncoprotein; Transcription factor
UniProt: Q9WU82
